Organism: Homo sapiens

Regulation collected from pathway and interaction resources:
[this gene product] ([this gene product]) acts on [this gene product] [HINT, ICELLNET, InnateDB; PMID 12527107, 15476813, 18796645, 20184898, 20826047, 22136701, 25945972, 27416897, 29888844, 38804039, 20696842, 21427408]
E2F1 (Transcription factor E2F1) activates [this gene product] [ACSN, SPIKE; PMID 15897325, 18319725]
Signalling regulators without a cited paper, each inhibits [this gene product]: MAX, MYC, ZBTB17 [Wang]
Signalling regulators without a cited paper, each activates [this gene product]: PTPRZ1 [Wang]
HIF1A (Hypoxia-inducible factor 1-alpha) represses transcription of [this gene product] [ExTRI, GEREDB, TFe, DoRothEA confidence A; PMID 20525878, 21880716]
CEBPA (CCAAT/enhancer-binding protein alpha) induces transcription of [this gene product] [ExTRI, NTNU.Curated; PMID 21880716]
ESR1 (Estrogen receptor) regulates transcription of [this gene product] [HTRIdb; PMID 18414489]
NFKB1 complex induces transcription of [this gene product] [ExTRI, IntAct; PMID 21689853]
NFKB1+NFKB2 complex induces transcription of [this gene product] [ExTRI, IntAct; PMID 21689853]
NFKB1+REL complex induces transcription of [this gene product] [ExTRI, IntAct; PMID 21689853]
NFKB1+RELA complex induces transcription of [this gene product] [ExTRI, IntAct; PMID 21689853]
NFKB1+RELB complex induces transcription of [this gene product] [ExTRI, IntAct; PMID 21689853]
NFKB2 complex induces transcription of [this gene product] [ExTRI, IntAct; PMID 21689853]
NFKB2+REL complex induces transcription of [this gene product] [ExTRI, IntAct; PMID 21689853]
NFKB2+RELA complex induces transcription of [this gene product] [ExTRI, IntAct; PMID 21689853]
NFKB2+RELB complex induces transcription of [this gene product] [ExTRI, IntAct; PMID 21689853]
PTTG1 (Securin) induces transcription of [this gene product] [TRRUST; PMID 19351864]
REL complex induces transcription of [this gene product] [ExTRI, IntAct; PMID 21689853]
RELA complex induces transcription of [this gene product] [ExTRI, IntAct; PMID 21689853]
RELA+RELB complex induces transcription of [this gene product] [ExTRI, IntAct; PMID 21689853]
RELB complex induces transcription of [this gene product] [ExTRI, IntAct; PMID 21689853]
REL+RELA complex induces transcription of [this gene product] [ExTRI, IntAct; PMID 21689853]
REL+RELB complex induces transcription of [this gene product] [ExTRI, IntAct; PMID 21689853]
Transcription factors without a cited paper, each regulates transcription of [this gene product]: E2F4 [PAZAR, RegNetwork, TRED, DoRothEA confidence A]
hsa-miR-22-3p targets the mRNA of [this gene product] [miRTarBase; PMID 24496460]
Binding partners, no direction known: ALCAM [HINT, IntAct, Lit-BM-17; PMID 24945728, 33961781]; CD2 [HPRD, InnateDB, SPIKE; PMID 10642604, 16189514]; CD4 [HPRD, InnateDB, SPIKE; PMID 10490978, 16189514]; CD7 [HPRD, InnateDB; PMID 10490978]; GEMIN4 [HPRD, InnateDB, Lit-BM-17; PMID 11522829]; KDR [IntAct, Lit-BM-17; PMID 24529377]; LGALS3BP [HINT, HPRD, InnateDB, SPIKE; PMID 11146440, 26168351, 16189514]; SPN [BioGRID, HINT, HPRD, InnateDB; PMID 10490978, 17015718, 33961781, 19635795]; SUSD2 [HINT, SPIKE; PMID 17353931, 33961781, 17145710]

Intercellular roles and location: ecm, extracellular, intracellular, ligand, receptor, secreted, secreted receptor

Target: LGALS1
Identifier: P09382
Protein name: Galectin-1